2-Octaprenyl-6-methoxy-1,4-benzoquinol (5 repeating units) (cpd15199) in ModelSEED biochemistry

formula C37H56O3, charge 0, mass 548.0

BiGG 2ombzl_5

Formed in:
- 0.5 O2 + 2-Octaprenyl-6-methoxyphenol (5 repeating units) <=> 2-Octaprenyl-6-methoxy-1,4-benzoquinol (5 repeating units) (rxn09570)
Consumed in:
- S-Adenosyl-L-methionine + 2-Octaprenyl-6-methoxy-1,4-benzoquinol (5 repeating units) <=> S-Adenosyl-homocysteine + H+ + 2-Octaprenyl3-methyl-6-methoxy-1,4-benzoquinol (5 repeating units) (rxn09572)